Reaction: 2-N-acetamidomethylphosphonate (MNXM1092502) + CoA (MNXM727276) = Aminomethylphosphonate (MNXM1092564) + acetyl-CoA (MNXM1104266)
Not balanced or not checked.
Compounds:
- 2-N-acetamidomethylphosphonate (MNXM1092502; biggM:acampnt)
- CoA (MNXM727276; chebi:57287), C21H32N7O16P3S, charge -4, SMILES CC(C)(COP(=O)([O-])OP(=O)([O-])OC[C@H]1O[C@@H](N2C=NC3=C2N=CN=C3N)[C@H](O)[C@@H]1OP(=O)([O-])[O-])[C@@H](O)C(=O)NCCC(=O)NCCS
- Aminomethylphosphonate (MNXM1092564; biggM:ampnt)
- acetyl-CoA (MNXM1104266; chebi:57288), C23H34N7O17P3S, charge -4, SMILES CC(=O)SCCNC(=O)CCNC(=O)[C@H](O)C(C)(C)COP(=O)([O-])OP(=O)([O-])OC[C@H]1O[C@@H](N2C=NC3=C2N=CN=C3N)[C@H](O)[C@@H]1OP(=O)([O-])[O-]

The same reaction in each source database:
- BiGG: Coenzyme A + 2-N-acetamidomethylphosphonate = Acetyl-CoA + Aminomethylphosphonate

Names: Aminoalkylphosphonate N-acetyltransferase

Source identifiers: BiGG AMPNTAT
MetaNetX MNXR154659
